Organism: Homo sapiens
Source: CORUM
Cell line: A549 cells
Purification: anti tag coimmunoprecipitation
Reference: PMID 31754335

Subunits (3):
- FOXP3 (forkhead box P3): Forkhead box protein P3
- HDAC1 (histone deacetylase 1): Histone deacetylase 1
- CTBP2 (C-terminal binding protein 2): C-terminal-binding protein 2

Complex: CTBP2-FOXP3-HDAC1 complex
This complex specifically binds to the promoter and represses the expression of miR-199a-3p which is significantly downregulated in lung tissues of patients with acute lung injury. NLRP1 is a target of miR-199a-3p. Downregulation of miR-199a-3p eliminated its repression against NLRP1, thereby causing the upregulation of NLRP1. (PMID:31754335)
Synonyms: CHFTC complex; CtBP2-HDAC1-FOXP3 transcriptional complex
Functions: pattern recognition receptor signaling pathway; positive regulation of protein-containing complex assembly; regulation of innate immune response; positive regulation of inflammatory response; negative regulation of miRNA transcription; NLRP1 inflammasome complex assembly
Disease: The CHFTC transcriptional complex contributes to acute lung injury by targeting NLRP1 (PMID: 31754335).
